Source: MetaCyc pathway diagram

Processes:
1. NAD(P)H + H+ + keto-L-sorbose 1-phosphate <=> NAD(P)+ + D-sorbitol 6-phosphate
   catalysed by: SorE
2. D-sorbitol 6-phosphate + NAD+ <=> keto-D-fructose 6-phosphate + H+ + NADH
   catalysed by: SorD; SrlD (inhibited by diethylpyrocarbonate, 5-phospho-D-arabinonate, 5-phospho-D-arabinonohydroxamate, N-ethylmaleimide, D-mannopyranose 6-phosphate); SrlD

Pathway name: L-sorbose degradation

Identifier: P302-PWY
